mmu-miR-694
Mus musculus, miRTarBase

Content: experimentally tested microRNA to target interactions; genes are those of the organism named

Weak evidence from HITS-CLIP, PMID 19536157 (1):
- Plet1 (placenta expressed transcript 1)

Weak evidence from HITS-CLIP, PMID 21258322 (21):
- Riok3 (RIO kinase 3)
- Rbm11 (RNA binding motif protein 11)
- Lrrn4cl (LRRN4 C-terminal like)
- Foxf2 (forkhead box F2)
- Nucks1 (nuclear casein kinase and cyclin-dependent kinase substrate 1)
- Sgms2 (sphingomyelin synthase 2)
- Tbc1d24 (TBC1 domain family, member 24)
- Aqp7 (aquaporin 7)
- Ccdc127 (coiled-coil domain containing 127)
- Lars2 (leucyl-tRNA synthetase, mitochondrial)
- Gng2 (guanine nucleotide binding protein (G protein), gamma 2)
- Senp5 (SUMO/sentrin specific peptidase 5)
- Ston2 (stonin 2)
- Wipf2 (WAS/WASL interacting protein family, member 2)
- Slc35e2 (solute carrier family 35, member E2)
- Pax3 (paired box 3)
- Atp2b1 (ATPase, Ca++ transporting, plasma membrane 1)
- Ankub1 (ankyrin repeat and ubiquitin domain containing 1)
- Lmtk2 (lemur tyrosine kinase 2)
- Mrpl40 (mitochondrial ribosomal protein L40)
- Pafah1b2 (platelet-activating factor acetylhydrolase, isoform 1b, subunit 2)

Weak evidence from HITS-CLIP, PMID 23142080 (16):
Ptges3 Pex19 Osbp Mdga2 Epha4 Mbnl1 Mindy2 Rps23 Auts2 Epha7 Oma1 Tm9sf4 Il17re Foxo1 Zfp92 Cpeb3

Weak evidence from HITS-CLIP, PMID 23597149 (7):
Elovl6, Nab1, Polr1b, Ppm1k, Sc5d, Timmdc1, Ttyh1

Weak evidence from HITS-CLIP, PMID 25083871 (35):
- Slc7a5 (solute carrier family 7 (cationic amino acid transporter, y+ system), member 5)
- Kansl2 (KAT8 regulatory NSL complex subunit 2)
- Cd70 (CD70 antigen)
- Nr2c1 (nuclear receptor subfamily 2, group C, member 1)
- Cxadr (coxsackie virus and adenovirus receptor)
- Rbm47 (RNA binding motif protein 47)
- Zfp488 (zinc finger protein 488)
- Dpy19l2 (dpy-19 like 2)
- Mmachc (methylmalonic aciduria cblC type, with homocystinuria)
- Bpnt1 (3'(2'), 5'-bisphosphate nucleotidase 1)
- Rfx3 (regulatory factor X, 3 (influences HLA class II expression))
- Trp53rkb (transformation related protein 53 regulating kinase B)
- Gnaq (guanine nucleotide binding protein, alpha q polypeptide)
- Trp63 (transformation related protein 63)
- Spry4 (sprouty RTK signaling antagonist 4)
- Cdc27 (cell division cycle 27)
- Cep97 (centrosomal protein 97)
- Wdr70 (WD repeat domain 70)
- Zfp462 (zinc finger protein 462)
- Slc22a3 (solute carrier family 22 (organic cation transporter), member 3)
- Zfp882 (zinc finger protein 882)
- Ddx6 (DEAD-box helicase 6)
- Txlnb (taxilin beta)
- Cd63 (CD63 antigen)
- Cldn1 (claudin 1)
- Slc6a20b (solute carrier family 6 (neurotransmitter transporter), member 20B)
- Akr1c14 (aldo-keto reductase family 1, member C14)
- Mzt1 (mitotic spindle organizing protein 1)
- 4921524J17Rik (RIKEN cDNA 4921524J17 gene)
- Clvs2 (clavesin 2)
- Decr1 (2,4-dienoyl CoA reductase 1, mitochondrial)
- Gprc5b (G protein-coupled receptor, family C, group 5, member B)
- Slc26a5 (solute carrier family 26, member 5)
- Six4 (sine oculis-related homeobox 4)
- Or5ap2 (olfactory receptor family 5 subfamily AP member 2)
